Regulated entity: IFNLR1
Type: protein
Organism: Homo sapiens
Identifier: Q8IU57
Protein name: Interferon lambda receptor 1

Curated causal relations that act on it:
1. IFNL1 (Interferon lambda-1) up-regulates IFNLR1 by binding.
  Evidence (PMID 12469119; Homo sapiens): Il-28 and il-29 interacted with a heterodimeric class ii cytokine receptor that consisted of il-10 receptor beta (il-10rbeta) and an orphan class ii receptor chain, designated il-28ralpha.
2. IFNL2 (Interferon lambda-2) up-regulates IFNLR1 by binding.
  Evidence (PMID 12469119; Homo sapiens): Il-28 and il-29 interacted with a heterodimeric class ii cytokine receptor that consisted of il-10 receptor beta (il-10rbeta) and an orphan class ii receptor chain, designated il-28ralpha.
3. IFNL3 (Interferon lambda-3) up-regulates IFNLR1 by binding.
  Evidence (PMID 12469119; Homo sapiens): Il-28 and il-29 interacted with a heterodimeric class ii cytokine receptor that consisted of il-10 receptor beta (il-10rbeta) and an orphan class ii receptor chain, designated il-28ralpha.